CylC, Halogenase (MITE MITE0000296; uniprot K7S6E6, genpept ARU81117.1)

Cofactors: Fe
Specific chlorination acting on acyl-carrier bound substrates

Reaction 1: halogenation. halogenates sp3-carbons of ACP-bound fatty acids
  *SC(=O)CCCCCCCCC => *SC(=O)CCCC[C@H](Cl)CCCC (halogenates sp3-carbons of ACP-bound fatty acids)
  reaction SMARTS: [#6:11]-[#6:10]-[#6:9]-[#6:8]-[#6:7]-[#6:6]-[#6:5]-[#6:4]-[#6:3]-[#6:2](=[O:12])-[#16:1]-[$([#1,*])]>>[#6:11]-[#6:10]-[#6:9]-[#6:8]-[#6@@H:7](Cl)-[#6:6]-[#6:5]-[#6:4]-[#6:3]-[#6:2](=[O:12])-[#16:1]-[$([#1,*])]
  evidence: Heterologous expression; doi:10.1021/acs.biochem.4c00720

References: doi:10.1021/acs.biochem.4c00720